Organism: Bacillus subtilis 168
Source: CoryneRegNet 7

Targets (2):
Operon starting at BSU_39270
  - bglP (BSU_39270), phosphotransferase system (PTS) beta-glucoside-specific enzyme IIBCA component: site GGATTGTTACTGCGAAAGCAGGCAAAACCTAAA, experimental (DBTBS), PMID 7559347, 8626332
Operon starting at BSU_39080
  - bglS (BSU_39070), endo-beta-1,3-1,4 glucanase: site TGGTAGGATTGTTACTGATAAAGCAGGCAAAACCTAAATT, experimental (DBTBS), PMID 3118760, 8606172

Regulon: licT regulon
Regulator gene: BSU_39080, transcriptional antiterminator (BglG family)
